MNXR180252: TR_met209_c_v

Reaction: a cerebroside [side 1] = a cerebroside [side 2]
Mass and charge balanced. Transport between compartments.

The same reaction in each source database:
- ModelSEED rxn33002 (TR_met209_c_v): Cerebroside [inside] = Cerebroside [outside]
